Text mining of the figure suggests these Homo sapiens genes: MAPK12, MAPK14, MAPK13, ADH5, HSP90AA1, CUZD1, ERG, MAPK10, MAPK8, MAPK3, MAPK9, MAPK1, MAPK11

Caption: Molecular mechanisms of fungal biofilm resistance. Antifungal drug resistance in fungal biofilms is both complex and multifactorial. The diagram illustrates the mechanisms of different class of antifungal agent action (azoles [AZL], polyenes [POL], and echinocandins [ECN]) and resistance: (a) the layer of ECM present in the biofilm shields the cells from antifungal agents by binding and reduced penetration; (b) the membrane transporter system ABC and MFS efflux pumps extrude antifungal molecules and reduce the intracellular concentration; (c) mutation in ERG, Cyp51, and FKS1 genes alters the drug target leading to cross-resistance; (d) antifungal pressure induces stress responses, such as the calcineurin signalling pathway, which is activated, and coping responses occur through upregulation of various signal transducers. On the right hand side, the table lists different resistance genes and their functions, and antifungal agents affected.
Paper: Fungal Biofilm Resistance. Gordon Ramage, et al. Int J Microbiol. 2012;2012:528521. PMC3299327, F2
Pathway figure: Molecular mechanisms of fungal biofilm resistance
